Caption: (a) Venn diagram showing the number of ‘above-high parent' and ‘below-low parent' genes in each Arabidopsis thaliana hybrid at three time points. (b) Venn diagram showing the number of genes (selected from (a)) in each Cluster Analysis Group in F1 hybrids. Group I: expression continuously increased; group II: expression continuously decreased; group III: expression increased first and then decreased; and group IV: expression decreased first and then increased. (c) Enrichment of selected GO categories for genes selected from (b). The biological process with false discovery rate (adjusted P<0.05, Student's t-test) is shown. (d) Some genes in the salicylic acid pathway, categorized as ‘response to bacterium' by GO analysis, were upregulated in F1 hybrids.
Paper: Salicylic acid biosynthesis is enhanced and contributes to increased biotrophic pathogen resistance in Arabidopsis hybrids. Li Yang, et al. Nat Commun. 2015;6:7309. PMC4490401, F2
Pathway figure: Salicylic acid biosynthesis is enhanced and contributes to increased biotrophic pathogen resistance in Arabidopsis hybrids
